helenalin
Rattus norvegicus, Comparative Toxicogenomics Database, MeSH C001329

Effects on cell and tissue processes:
- helenalin results in increased response to xenobiotic stimulus, in Microsomes, Liver (PMID 34989853)
- [helenalin results in increased response to xenobiotic stimulus] which results in increased abundance of helenalin metabolite, in Microsomes, Liver (PMID 34989853)
